Organism: Buchnera aphidicola subsp. Cinara cedri (strain Cc)

Sub-pathway: L-leucine from 3-methyl-2-oxobutanoate
Step 1 of 4: 2-isopropylmalate synthase, gene leuA (BCc_PL1), UniProt Q5WQ01, EC 2.3.3.13
  3-methyl-2-oxobutanoate + acetyl-CoA + H2O = (2S)-2-isopropylmalate + CoA + H(+) [RHEA:21524]
  Cofactors: Mn(2+)
  Location: Cytoplasm
  Function: Catalyzes the condensation of the acetyl group of acetyl-CoA with 3-methyl-2-oxobutanoate (2-ketoisovalerate) to form 3-carboxy-3-hydroxy-4-methylpentanoate (2-isopropylmalate).
  Evidence for the pathway: by sequence model
Step 2 of 4: 3-isopropylmalate dehydratase large subunit, gene leuC (BCc_PL4), UniProt Q5WPZ8, EC 4.2.1.33
  (2R,3S)-3-isopropylmalate = (2S)-2-isopropylmalate [RHEA:32287]
  Cofactors: [4Fe-4S] cluster
  Evidence for the pathway: by sequence model
Step 3 of 4: 3-isopropylmalate dehydrogenase, gene leuB (BCc_PL3), UniProt Q5WPZ9, EC 1.1.1.85
  (2R,3S)-3-isopropylmalate + NAD(+) = 4-methyl-2-oxopentanoate + CO2 + NADH [RHEA:32271]
  Cofactors: Mg(2+), Mn(2+)
  Location: Cytoplasm
  Function: Catalyzes the oxidation of 3-carboxy-2-hydroxy-4-methylpentanoate (3-isopropylmalate) to 3-carboxy-4-methyl-2-oxopentanoate. The product decarboxylates to 4-methyl-2 oxopentanoate (By similarity).

Pathway: L-leucine biosynthesis (amino-acid biosynthesis) in Buchnera aphidicola subsp. Cinara cedri (strain Cc).
